# HutC regulon

Organism: Burkholderia cepacia AMMD
Source: RegPrecise 3
Regulator type: Transcription factor
Regulation mode: repressor
Size: 17 genes in 7 operons
Method: comparative genomics reconstruction; positions are relative to the first gene's start codon

Regulated operons:
- COG1457 (CodB). Site: CAAGTTGTATATACAAGAAT at -150 (score 5.7). Genes: COG1457 (CodB) (Bamb_1129): Permease, cytosine/purines, uracil, thiamine, allantoin family protein.
- COG834 (HisJ)-COG5285. Site: CGAGCGGTCTAGACTGCATC at -137 (score 4.4). Genes: COG834 (HisJ) (Bamb_4897): ABC amino acid transporter, periplasmic ligand binding protein; COG5285 (Bamb_4896): Phytanoyl-CoA dioxygenase.
- hisJ-hisQ-hisM-hisP. Site: AAAGTTGTATGTACAACTTG at -113 (score 5.3). Genes: hisJ (Bamb_5463): Histidine ABC transporter, histidine-binding periplasmic protein precursor HisJ (TC 3.A.1.3.1); hisQ (Bamb_5464): Histidine ABC transporter, permease protein HisQ (TC 3.A.1.3.1); hisM (Bamb_5465): Histidine ABC transporter, permease protein HisM (TC 3.A.1.3.1); hisP (Bamb_5466): Histidine ABC transporter, ATP-binding protein HisP (TC 3.A.1.3.1).
- hutC. Site: GCATTTGTCTATACTTTTCC at -225 (score 3.7). Genes: hutC (Bamb_5462): Histidine utilization repressor, GntR family.
- hutH-hutC-hutU-hutD-hutI-hutF-hutG. Sites: GGGGTTGTCTAGACAAGTTC at -71 (score 5.5); GAACTTGTCTAGACAGGATT at -26 (score 5.6). Genes: hutH (Bamb_2211): Histidine ammonia-lyase (EC 4.3.1.3); hutC (Bamb_2210): Histidine utilization repressor, GntR family; hutU (Bamb_2209): Urocanate hydratase (EC 4.2.1.49); hutD (Bamb_2208): Conserved hypothetical protein related to histidine degradation; hutI (Bamb_2207): Imidazolonepropionase (EC 3.5.2.7); hutF (Bamb_2206): Formiminoglutamic iminohydrolase (EC 3.5.3.13); hutG (Bamb_2205): N-formylglutamate deformylase (EC 3.5.1.68).
- COG834 (HisJ). Sites: AATCCTGTCTAGACAAGTTC at -148 (score 5.6); GAACTTGTCTAGACAACCCC at -103 (score 5.5). Genes: COG834 (HisJ) (Bamb_2212): ABC amino acid transporter, periplasmic ligand binding protein.
- hisT. Site: CAAGTTGTATAGACAACTTG at -77 (score 5.9). Genes: hisT (Bamb_1095): Histidine transport protein (permease).

Biological process: Histidine utilization
Effector: cis-Urocanic acid
Regulator family: GntR/Others
Regulator locus tag: Bamb_5835, Bamb_5462, Bamb_2210
Regulog: HutC - Burkholderia
